Reaction: Phosphatidylglycerol + 50 phosphate = Phosphatidylglycerophosphate + 50 H2O
Not balanced or not checked.

The same reaction in each source database:
- ModelSEED: H2O + 0.02 Phosphatidylglycerophosphate = Phosphate + 0.02 Phosphatidylglycerol

Names: Phosphatidylglycerophosphate phosphohydrolase; PGPPH_PA

Source identifiers: ModelSEED rxn13887
MetaNetX MNXR144897
